Relations of Homo sapiens 3-hydroxydocosanoyl-CoA in Recon X, through Pathway Commons
Pathway Commons derived these pairs by rule from the database's reactions. Any PMIDs belong to those reactions, and may not test the pair.

3-hydroxydocosanoyl-CoA is produced from 3-oxodocosanoyl-CoA [PMID 10479480].
3-hydroxydocosanoyl-CoA is used to produce 3-oxodocosanoyl-CoA [PMID 10479480].